Pathway: dimethylallyl diphosphate biosynthesis
Organism: Pectobacterium carotovorum subsp. carotovorum (strain PC1)

Class: Isoprenoid biosynthesis

Sub-pathway: dimethylallyl diphosphate from (2E)-4-hydroxy-3-methylbutenyl diphosphate
Step 1 of 1: 4-hydroxy-3-methylbut-2-enyl diphosphate reductase, gene ispH (PC1_3650), UniProt C6DF01, EC 1.17.7.4
  isopentenyl diphosphate + 2 oxidized [2Fe-2S]-[ferredoxin] + H2O = (2E)-4-hydroxy-3-methylbut-2-enyl diphosphate + 2 reduced [2Fe-2S]-[ferredoxin] + 2 H(+) [RHEA:24488]
  dimethylallyl diphosphate + 2 oxidized [2Fe-2S]-[ferredoxin] + H2O = (2E)-4-hydroxy-3-methylbut-2-enyl diphosphate + 2 reduced [2Fe-2S]-[ferredoxin] + 2 H(+) [RHEA:24825]
  Cofactors: [4Fe-4S] cluster
  Evidence for the pathway: by sequence model
